Pathway figure: Yeast platform for FFA production from lignocellulose by engineering the co-utilization of glucose and xylose
Paper: High-level production of free fatty acids from lignocellulose hydrolysate by co-utilizing glucose and xylose in yeast. Xin Ni, et al. Synth Syst Biotechnol. 2025 Jun;10(2). PMC11758827, F1
Candidate Homo sapiens genes, from OCR of the figure and alias matching: TALDO1, LRSAM1, TXK, DECR1, SMARCA2, SMARCA4, SMARCB1, TF, HIRA, UBQLN3

Caption: A yeast platform for FFA production from lignocellulose by engineering the co-utilization of glucose and xylose. We systematically engineered xylose metabolic pathway and xylose transportation, and modified multiple global transcription factors involved in xylose metabolism to further promote the efficient co-utilization of xylose and glucose for FFA production from lignocellulosic biomass
